PPP6R3 (Homo sapiens): relations recorded in Comparative Toxicogenomics Database
Gene-to-gene relations here were derived automatically, often by joining two papers through a shared chemical. They need not mean that one gene acts on the other.

PPP6R3 has its state changed by AQP7 [PMID 11972053, 32406909]; AQP9 [PMID 11972053, 19341753, 32406909]; AS3MT [PMID 28537708, 32406909]; CTSL [PMID 23968587, 32406909]; GSTO1 [PMID 16930657, 32406909]; OGA; PNP [PMID 12928150, 19248796, 32406909]; SLCO1B1 [PMID 16479312, 32406909].
PPP6R3 is affected by (-)-epigallocatechin 3-gallate [PMID 22079256]; 2,2',4,4'-Tetrabromodiphenyl ether [PMID 31675489]; 2,4,6-tribromophenol [PMID 31675489]; 2,4-dibromophenyl 2,4,6-tribromophenyl ether [PMID 31675489]; CGP 52608 [PMID 28238834]; FR900359 [PMID 37730182]; acrolein [PMID 32699268]; alpha-pinene [PMID 32699268]; aristolochic acid A [PMID 33212167]; arsenite(3-) [PMID 32406909]; benzo[a]pyrene [PMID 27901495]; benzo[a]pyrene diol epoxide I [PMID 19150397]; bis(2-chloroethyl) sulfide [PMID 19845377]; bisphenol A [PMID 31675489]; caffeine [PMID 35688186]; carbamazepine [PMID 25979313]; coumarin [PMID 35688186]; decabromodiphenyl ether [PMID 31675489]; doxorubicin [PMID 29803840]; enzyme inhibitor [PMID 23301498]; hydrogen peroxide [PMID 20044591]; ivermectin [PMID 32959892]; methylmercury chloride [PMID 28001369]; ozone [PMID 32699268]; paracetamol [PMID 21420995].
PPP6R3 is affected by potassium chromate [PMID 22079256]; ribonucleotide; temozolomide [PMID 31758290]; valproic acid [PMID 25979313]; volatile organic compound [PMID 32699268].
PPP6R3 is in a complex with G3BP1; RORA.